EPZ004777
Sus scrofa, Comparative Toxicogenomics Database, MeSH C581325

EPZ004777 results in increased expression of mRNA:
- CDX2, GATA4, LIN28A, POU5F1, SOX2 (PMID 28632762)

Effects on cell and tissue processes:
- EPZ004777 results in increased embryo development, in Embryo, Mammalian (PMID 28632762)
- EPZ004777 results in decreased histone H3-K79 methylation, in Embryo, Mammalian (PMID 28632762)
